HrcA regulon
Lactobacillus reuteri JCM 1112, RegPrecise 3

Biological process: Heat shock response
Effector: Heat shock
Regulator family: HrcA
Regulator locus tag: LAR_0677
Regulog: HrcA - Lactobacillaceae
Regulator type: Transcription factor
Regulation mode: repressor
Size: 8 genes in 4 operons
Method: comparative genomics reconstruction; positions are relative to the first gene's start codon

Regulated operons:
Operon groS-groL
  Site: TTAGCACTTGAAGAGTTTGAGTGCTAA at -61 (score 6.5)
  groS (LAR_0342): Heat shock protein 60 family co-chaperone GroES
  groL (LAR_0343): Heat shock protein 60 family chaperone GroEL
Operon clpL
  Site: TTAGCATTCATGGCTAAAGAGTGCTAA at -211 (score 6.9)
  clpL (LAR_1257): ATP-dependent Clp protease, ATP-binding subunit
Operon hrcA-grpE-dnaK-dnaJ
  Site: TTAGCACTTGACCCTAATGAGTGCTAA at -45 (score 6.5)
  hrcA (LAR_0677): Heat shock response transcriptional regulator HrcA, HrcA family
  grpE (LAR_0678): Heat shock protein GrpE
  dnaK (LAR_0679): Chaperone protein DnaK
  dnaJ (LAR_0680): Chaperone protein DnaJ
Operon clpP
  Site: TTAGCATATAAGACTAACGAGTGCTAA at -47 (score 5.8)
  clpP (LAR_0379): ATP-dependent Clp protease proteolytic subunit (EC 3.4.21.92)
